3-aminotridec-2-en-4-one (cpd32732) in ModelSEED biochemistry

formula C13H25NO, charge 0, mass 212.354; SMILES C/C=C(\N)C(=O)CCCCCCCCC; InChIKey AEFOOMVSTFFCHM-QCDXTXTGSA-N

Synonyms: Ea-CAI-1

MetaCyc CPD-17488

Formed in:
- NH3 + DK-CAI-1 => H2O + H+ + 3-aminotridec-2-en-4-one (rxn40521, EC 3.5.99.-)
- S-Adenosyl-L-methionine + Decanoyl-CoA => CoA + CO2 + H+ + 5-Methylthioadenosine + 3-aminotridec-2-en-4-one (rxn48554)